A compound

Properties:
- Formula: C18H22O3
- Exact mass: 286.1569
- Mol weight: 286.36

Reactions:
- Estrone + H+ + Oxygen + NADH <=> this compound + NAD+ + H2O (R02354, EC 1.14.14.1)
- Estrone + H+ + Oxygen + NADPH <=> this compound + NADP+ + H2O (R02355, EC 1.14.14.1)
- this compound + S-Adenosyl-L-methionine <=> 2-Methoxyestrone + S-Adenosyl-L-homocysteine (R04762, EC 2.1.1.6)

Pathways:
- Steroid hormone biosynthesis (map00140)

Classification:
- Lipids > ST  Sterol lipids > ST02 Steroids > ST0201 C18 steroids (estrogens) and derivatives

This compound is 2-Hydroxyestrone.
KEGG compound C05298

Cross-references:
- CAS: 362-06-1
- PubChem: 7682
- LIPIDMAPS: LMST02010032
- NIKKAJI: J108.087C
